Caption: The biosynthetic pathway for the catecholamine neurotransmitters. Phenylalanine hydroxylase converts phenylalanine to tyrosine, tyrosine hydroxylase hydroxylates tyrosine to L-DOPA. DOPA is converted to dopamine by aromatic amino acid decarboxylase. Dopamine-β-hydroxylase hydroxylates dopamine to norepinephrine, which is methylated to epinephrine by phenylethanolamine N-methyltransferase. Tyrosine hydroxylase is the rate-limiting enzyme of the pathway.
Paper: Tyrosine Hydroxylase and Regulation of Dopamine Synthesis. S. Colette Daubner, et al. Arch Biochem Biophys. ;508(1):1-12. PMC3065393, F1
Pathway figure: The biosynthetic pathway for the catecholamine neurotransmitters
